Pantothenate and CoA biosynthesis in Xanthomonas oryzae
Subsystem of Konduru2020 - Genome-scale metabolic reconstruction and in silico analysis of rice leaf blight pathogen, Xanthomonas oryzae (BioModels MODEL1912100001), a genome-scale metabolic model of Xanthomonas oryzae. It holds 14 reactions and 11 genes.

1. Acetolactate synthase, EC 2.2.1.6
   H+ + 2 Pyruvate => (S)-2-Acetolactate + CO2  (cytosol or cell or cytosol)
   Genes: XOO0944 and XOO0945

2. KARA1i, EC 1.1.1.86
   (S)-2-Acetolactate + H+ + NADPH <=> (R)-2,3-Dihydroxy-3-methylbutanoate + NADP+  (cytosol or cell or cytosol)
   Genes: XOO0946

3. BUP2, EC 3.5.1.6
   N-Carbamoyl-beta-alanine + H2O + H+ => beta-Alanine + CO2 + Ammonium  (cytosol or cell or cytosol)
   Genes: XOO2176

4. PNCDC, EC 2.7.1.33
   ATP + (R)-Pantothenate => D-4'-Phosphopantothenate + ADP + H+  (cytosol or cell or cytosol)
   Genes: XOO0429

5. Phosphopantothenate-cysteine ligase, EC 6.3.2.5
   D-4'-Phosphopantothenate + CTP + L-Cysteine => N-((R)-4-Phosphopantothenoyl)-L-cysteine + CMP + H+ + Diphosphate  (cytosol or cell or cytosol)
   Genes: XOO0496

6. Phosphopantothenoylcysteine decarboxylase, EC 4.1.1.36
   N-((R)-4-Phosphopantothenoyl)-L-cysteine + H+ => CO2 + Pantetheine 4'-phosphate  (cytosol or cell or cytosol)
   Genes: XOO0496

7. PTPAT, EC 2.7.7.3
   ATP + H+ + Pantetheine 4'-phosphate => Dephospho-CoA + Diphosphate  (cytosol or cell or cytosol)
   Genes: XOO2508

8. Dephospho-CoA kinase, EC 2.7.1.24
   ATP + Dephospho-CoA => ADP + CoA + H+  (cytosol or cell or cytosol)
   Genes: XOO1583

9. Leucine transaminase (irreversible), EC 2.6.1.42
   4-Methyl-2-oxopentanoate + L-Glutamate => 2-Oxoglutarate + L-Leucine  (cytosol or cell or cytosol)
   Genes: XOO3624

10. Valine transaminase, EC 2.6.1.42
   2-Oxoglutarate + L-Valine <=> 3-Methyl-2-oxobutanoate + L-Glutamate  (cytosol or cell or cytosol)
   Genes: XOO3624

11. DHPFL, EC 2.1.2.11
   2-Dehydropantoate <=> 3-Methyl-2-oxobutanoate + Formaldehyde  (cytosol or cell or cytosol)
   Genes: XOO2364

12. 3-methyl-2-oxobutanoate hydroxymethyltransferase, EC 2.1.2.11
   3-Methyl-2-oxobutanoate + H2O + 5,10-Methylenetetrahydrofolate <=> 2-Dehydropantoate + 5,6,7,8-Tetrahydrofolate  (cytosol or cell or cytosol)
   Genes: XOO2364

13. 2-dehydropantoate 2-reductase, EC 1.1.1.169
   2-Dehydropantoate + H+ + NADPH => NADP+ + (R)-Pantoate  (cytosol or cell or cytosol)
   Genes: XOO0377

14. Isoleucine transaminase, EC 2.6.1.42
   2-Oxoglutarate + L-Isoleucine => (S)-3-Methyl-2-oxopentanoate + L-Glutamate  (cytosol or cell or cytosol)
   Genes: XOO3624

Genes: XOO1583, XOO0944, XOO0945, XOO2176, XOO3624, XOO2364, XOO0377, XOO0429, XOO2508, XOO0496, XOO0946